Reaction: (9Z)-octadecenoate (MNXM1364393) + 1,2-Diacyl-sn-glycerol (1-(11Z)-octadecenoyl,2-(9Z)-octadecenoyl, 18:1(11Z)/18:1(9Z)) (MNXM145566) = Triacylglycerol (18:1(11Z)/18:1(9Z)/18:1(9Z)) (MNXM728169) + H2O (WATER)
Not balanced or not checked.
Compounds:
- (9Z)-octadecenoate (MNXM1364393; chebi:30823), C18H33O2, charge -1, SMILES CCCCCCCC/C=C\CCCCCCCC(=O)[O-]
- 1,2-Diacyl-sn-glycerol (1-(11Z)-octadecenoyl,2-(9Z)-octadecenoyl, 18:1(11Z)/18:1(9Z)) (MNXM145566; biggM:12dgr18111Z1819Z)
- Triacylglycerol (18:1(11Z)/18:1(9Z)/18:1(9Z)) (MNXM728169; biggM:tag18111Z1819Z1819Z)
- H2O (WATER; mnx:WATER), H2O, charge 0, SMILES [H]O[H]

The same reaction in each source database:
- BiGG: H+ + 1,2-Diacyl-sn-glycerol (1-(11Z)-octadecenoyl,2-(9Z)-octadecenoyl, 18:1(11Z)/18:1(9Z)) + Octadecenoate (18:1(9Z)) = H2O H2O + Triacylglycerol (18:1(11Z)/18:1(9Z)/18:1(9Z))

Names: Triacylglycerol acylhydrolase (18:1(11Z)/18:1(9Z)/18:1(9Z))

Source identifiers: BiGG TAGAH18111Z1819Z1819Z
MetaNetX MNXR104692
